Increase, Cytotoxicity (corneal cells) leads to Increase, Inflammation (corneal cells)
Key event relationship 777, AOP-Wiki
Upstream event: Increase, Cytotoxicity (corneal cells)
Downstream event: Increase, Inflammation (corneal cells)

Part of:
- HPPD inhibition leading to corneal papillomas and carcinomas (in rat) (AOP 114)